# Anistreplase Action Pathway (SMP0000281, PW000303)

Organism: Homo sapiens
Category: Metabolite Pathway / Drug Action

## Reactions
1. Plasminogen (PLG) => Plasminogen (PLG) (the change is not specified); catalyst: Tissue-type plasminogen activator (PLAT); EC 3.4.21.68; in Extracellular Space
2. Coagulation factor V (F5) => Coagulation factor V (F5) (the change is not specified); catalyst: Prothrombin (F2); EC 3.4.21.5; in Extracellular Space
3. Coagulation factor VIII (F8) => Coagulation factor VIII (F8) (the change is not specified); catalyst: Prothrombin (F2); EC 3.4.21.5; in Extracellular Space
4. Coagulation factor X (F10) => Coagulation factor X (F10) (the change is not specified); catalyst: Tenase complex (F8, F9), Tissue factor:Coagulation factor VIIa (F7, F3); EC 3.4.21.22; in Extracellular Space
5. Prothrombin (F2) => Prothrombin (F2) (the change is not specified); in Extracellular Space
6. Coagulation factor XI (F11) => Coagulation factor XI (F11) (the change is not specified); catalyst: Coagulation factor XII (F12); EC 3.4.21.38
7. Coagulation factor IX (F9) => Coagulation factor IX (F9) (the change is not specified); catalyst: Coagulation factor XI (F11); EC 3.4.21.27; in Extracellular Space
8. Precursors of Prothrombin and coagulation factors VII, IX, ad X (F2) => Prothrombin and coagulation factors VII, IX and X (F2); catalyst: Vitamin K-dependent gamma-carboxylase (GGCX); EC 4.1.1.90; in Extracellular Space
9. Transport: Prothrombin and coagulation factors VII, IX and X (F2) => Prothrombin and coagulation factors VII, IX and X (F2)
10. Fibrinogen (FGA, FGB, FGG) => Fibrin (loose) (FGA, FGB, FGG); catalyst: Prothrombin (F2); EC 3.4.21.5; in Extracellular Space
11. Fibrin (loose) (FGA, FGB, FGG) => Fibrin (mesh) (FGA, FGB, FGG); catalyst: Coagulation factor XIIIa (F13B, F13A1); EC 2.3.2.13; in Extracellular Space
12. Fibrin (mesh) (FGA, FGB, FGG) => Fibrin degradation products (FGA, FGB, FGG); catalyst: Plasminogen (PLG); EC 3.4.21.7; in Extracellular Space
13. Reduced Vitamin K (phylloquinone) => Vitamin K1 2,3-epoxide; catalyst: Vitamin K-dependent gamma-carboxylase (GGCX); EC 4.1.1.90
14. Vitamin K1 2,3-epoxide => Reduced Vitamin K (phylloquinone); catalyst: Vitamin K epoxide reductase complex subunit 1 (VKORC1); EC 1.1.4.1

## Regulation
Activation (+): Anistreplase [Extracellular Space]; Anistreplase activation of Plasminogen; Plasminogen (PLG) [Extracellular Space]
Activation (+): Collagen alpha-1(I) chain (COL1A1) [Extracellular Space]; Coagulation factor XII (F12) [Extracellular Space]; XII activated to XIIa by Collagen
Activation (+): Coagulation factor XII (F12) [Extracellular Space]; XII activated to XIIa by Plasma kallikrein; Plasma kallikrein (KLKB1) [Extracellular Space]
Activation (+): Coagulation factor XII (F12) [Extracellular Space]; Plasma prekallikrein activated to Plasma kallikrein by XIIa; Plasma kallikrein (KLKB1) [Extracellular Space]; Plasma kallikrein (KLKB1)
Activation (+): Coagulation factor XIII B chain (F13B); Coagulation factor XIIIa (F13B, F13A1); Coagulation factor XIII A chain (F13A1); Coagulation factor XIII A and B activate to Coagulation factor XIIIa
Activation (+): Tissue factor:Coagulation factor VIIa (F7, F3); Coagulation factor VII (F7); Tissue factor (F3); Activate Coagulatin factor VII to VIIa by binding to Tissue Factor

## Linked pathways
Activate Coagulatin factor VII to VIIa by binding to Tissue Factor; Anistreplase activation of Plasminogen; Coagulation factor XIII A and B activate to Coagulation factor XIIIa; XII activated to XIIa by Collagen; XII activated to XIIa by Plasma kallikrein; Plasma prekallikrein activated to Plasma kallikrein by XIIa

## Proteins
Anistreplase; Coagulation factor V (F5, P12259); Plasminogen (PLG, P00747); Coagulation factor X (F10, P00742); Vitamin K epoxide reductase complex subunit 1 (VKORC1, Q9BQB6); Fibrinogen gamma chain (FGG, P02679); Coagulation factor VII (F7, P08709); Coagulation factor VIII (F8, P00451); Coagulation factor IX (F9, P00740); Tissue factor (F3, P13726); Collagen alpha-1(I) chain (COL1A1, P02452); Coagulation factor XII (F12, P00748); Coagulation factor XIII A chain (F13A1, P00488); Precursors of Prothrombin and coagulation factors VII, IX, ad X (F2, P00734); Prothrombin and coagulation factors VII, IX and X (F2, P00734); Coagulation factor XI (F11, P03951); Prothrombin (F2, P00734); Plasma kallikrein (KLKB1, P03952); Tissue-type plasminogen activator (PLAT, P00750); Coagulation factor XIII B chain (F13B, P05160); Fibrinogen alpha chain (FGA, P02671); Fibrinogen beta chain (FGB, P02675); Vitamin K-dependent gamma-carboxylase (GGCX, P38435)

## Metabolites
Reduced Vitamin K (phylloquinone); Vitamin K1 2,3-epoxide

## Description
Anistreplase, trade name Eminase, is a thrombolytic drug prescribed to treat acute myocardial infarction. The drug is an acylated streptokinase-plasminogen complex. The acylation of the drug renders it temporarily inactive, protecting it from plasmin inhibitors. Anistreplase is deacylated following injection, activating the drug to increase thrombolysis by increasing plasminogen's conversion to plasmin. Plasmin breaks down the fibrin of the thrombus to break up the clot and release arterial blockages. Anistreplase has been shown to be very effective when administered shortly after onset of chest pain. Compared to other thrombolytic drugs, Anistreplase has a longer plasma half-life. It also advantageous as it can be given as a single bolus intravenous injection.

## References
PMID 18520712, PMID 12173205, PMID 2198125, PMID 2193460, PMID 2318848, PMID 3030813, PMID 14574404, PMID 2888762, PMID 15372022, PMID 3754331, PMID 9443882, PMID 2843432, PMID 2339700, PMID 3521732